A mathematical model

Compartments: bioreactor (size 1)

Species
- acetate: symbol Ac; initial 0.4; CHEBI:15366; KEGG C00033
- glucose: symbol Glcxt; initial 10.8; CHEBI:4167; KEGG C00031
- oxygen: symbol O2; initial 0.21; CHEBI:15379; KEGG C00007
- biomass: symbol X; initial 0.001
- dummy_S: initial 0

Reactions
1. EX_Ac: (nothing) => dummy_S
   rate = 0
2. EX_Glcxt: (nothing) => dummy_S
   rate = 0
3. EX_O2: (nothing) => dummy_S
   rate = 0
4. EX_X: (nothing) => dummy_S
   rate = 0
5. oxygen transfer: (nothing) => oxygen
   rate = kLa * (O2_ref - O2) * bioreactor

Rules and equations
- pEX_Ac = EX_Ac
- pEX_Glcxt = EX_Glcxt
- pEX_O2 = EX_O2
- pEX_X = EX_X

Parameters
dt = 0.1 hour; lb_EX_Ac = -1000 10^-3 mole 3600*second^-1; ub_EX_Ac = 1000 10^-3 mole 3600*second^-1; lb_EX_Glcxt = -10 10^-3 mole 3600*second^-1; ub_EX_Glcxt = 1000 10^-3 mole 3600*second^-1; lb_EX_O2 = -15 10^-3 mole 3600*second^-1; ub_EX_O2 = 1000 10^-3 mole 3600*second^-1; lb_EX_X = -1000 10^-3 mole 3600*second^-1; ub_EX_X = 1000 10^-3 mole 3600*second^-1; O2_ref (O2 reference) = 0.21 10^-3 mole litre^-1; kLa (O2 mass transfer) = 7.5 3600*second^-1

This is diauxic (TOP) (SBML model, repository matthiaskoenig/sbmlutils).

Annotated as: GO:0006007

Diauxic Growth Model
Model version: 13
TOP model
Main comp DFBA model by combining fba, update and bounds model with additional kinetics in the top model.
Description
Dynamic Flux Balance Analysis of Diauxic Growth in Escherichia coli
The key variables in the mathematical model of the metabolic network are the glucose concentration (Glcxt), the acetate concentration (Ac), the biomass concentration (X), and the oxygen concentration (O2) in the gas phase.
This file has been produced by Matthias Koenig.
Copyright © 2017 Matthias Koenig
Redistribution and use of any part of this model, with or without modification, are permitted provided that the following conditions are met:
Redistributions of this SBML file must retain the above copyright notice, this list of conditions and the following disclaimer.
Redistributions in a different form must reproduce the above copyright notice, this list of conditions and the following disclaimer in the documentation and/or other materials provided with the distribution.